ATPase family AAA domain-containing protein 2 (gene ATAD2, UniProt Q6PL18, HMDBP11626, locus 8q24.13); also called AAA nuclear coregulator cancer-associated protein, ANCCA

Organism: Homo sapiens
EC: 3.6.1.-
Specific function: May be a transcriptional coactivator of the nuclear receptor ESR1 required to induce the expression of a subset of estradiol target genes, such as CCND1, MYC and E2F1. May play a role in the recruitment or occupancy of CREBBP at some ESR1 target gene promoters. May be required for histone hyperacetylation. Involved in the estrogen-induced cell proliferation and cell cycle progression of breast cancer cells.

Associated metabolites
Adenosine triphosphate; Water; ADP; Phosphate

Gene Ontology
Biological process: transcription, DNA-dependent; regulation of transcription, DNA-dependent; ATP catabolic process
Cellular component: nucleus
Molecular function: ATPase activity; ATP binding